Ortholog: two-component system, OmpR family, response regulator ResD
KEGG ortholog K07775
Symbol: resD

Pathways
* Two-component system (map02020)

Functional classification
* KEGG Orthology (KO) > Brite Hierarchies > Protein families: signaling and cellular processes > Two-component system
* Two-component system > OmpR family > ResE-ResD (aerobic and anaerobic respiration)

Genes in model organisms
* Bacillus subtilis subsp. subtilis 168: resD

Cross-references
* COG: COG0745
* GO: 0000156

References
* Sun G et al. Regulators of aerobic and anaerobic respiration in Bacillus subtilis. J Bacteriol 178:1374-85 (1996) PMID:8631715
